# PKA alpha

Organism: Homo sapiens
Source: Phospho.ELM

Substrates and sites (2):
- PPP1R1B (protein phosphatase 1 regulatory inhibitor subunit 1B): T34 QVEMIRRRRPTPAMLFRLSEH; PMID 15726118, 11717349
- ACACA (acetyl-CoA carboxylase alpha): S78 QDGLALHIRSSMSGLHLVKQG; S1201 RGNIPTLNRMSFSSNLNHYGM; PMID 7907095, 2900138
